# Oxine-copper
KEGG compound C18879
Also called: Copper 8-hydroxyquinoline

## Properties
- Formula: (C9H6NO)2. Cu
- Exact mass: 351.0195
- Mol weight: 351.8461

## Classification
- Pesticides > Pesticides > Fungicides > Copper fungicides

## Cross-references
- CAS: 10380-28-6
- PubChem: 124489551
- ChEBI: 82028
